RAB13 (RAB13, member RAS oncogene family)
Signalling relations curated in SPIKE. Organism: Homo sapiens.

- Member of: Rab GTPases (family)
- Interacts with: PDE6D (IP) [PMID 9712853, 16189514]